Regulon: SypG regulon
Species: Vibrio fischeri ES114
Database: CollecTF
Regulator gene: Q5DYQ0, sigma-54-dependent transcriptional regulator

Activated targets (7):
- VF_RS18560 (VF_A1020), STAS domain-containing protein: site TTCTCATTCTGCAAA at NC_006841.2:1149438-1149452, Ad-hoc qualitative phenotype observation, Beta-gal reporter assay, ChIP-PCR, Consensus search, Site directed mutagenesis, PMID 24097942
- VF_RS18600 (VF_A1028), glycosyltransferase: site TTCTCAATTTGAGAA at NC_006841.2:1160039-1160053, Ad-hoc qualitative phenotype observation, Beta-gal reporter assay, ChIP-PCR, Consensus search, Site directed mutagenesis, PMID 24097942
- VF_RS18620 (VF_A1032), acyltransferase: site TTCTCAAAATGAGAA at NC_006841.2:1165442-1165456, Ad-hoc qualitative phenotype observation, Beta-gal reporter assay, ChIP-PCR, Consensus search, Site directed mutagenesis, PMID 24097942
- VF_RS18635 (VF_A1035), glycosyltransferase family 4 protein: site TTCTCAATTTGAGAA at NC_006841.2:1168989-1169003, Ad-hoc qualitative phenotype observation, Beta-gal reporter assay, ChIP-PCR, Consensus search, Site directed mutagenesis, PMID 24097942
- VF_RS18555 (VF_A1019), LruC domain-containing protein: site TTCTCAATTTGCAAT at NC_006841.2:1149457-1149471, Ad-hoc qualitative phenotype observation, PMID 24097942
- VF_RS14095 (VF_A0120), LruC domain-containing protein: site TTCTCAATTTGAAAA at NC_006841.2:134908-134922, Ad-hoc qualitative phenotype observation, PMID 24097942
- VF_RS16240 (VF_A0550), LruC domain-containing protein: site TTCTCATATTGATTC at NC_006841.2:635042-635056, Ad-hoc qualitative phenotype observation, PMID 24097942
